Relations between molecules in a Homo sapiens pathway from INOH.
The pairs below are inferred automatically from reactions and complexes. Any citations are for those, not for the pair itself. Where INOH names a whole class, such as kinases, every member is listed, tested or not.

NLK changes the state of TCF7, TCF7L1 [PMID 10380924, 10391247, 12556497, 15066285, 15473860, 23256519 and 1 more].
NLK controls phosphorylation of LEF1 [PMID 10380924, 10391247, 12482967, 12556497, 15066285, 15473860 and 5 more]; TCF7, TCF7L1, TCF7L2 [PMID 10380924, 10391247, 12556497, 15066285, 15473860].
Found in complexes with one another: AGRN, WNT1.
Found in complexes with one another: AGRN, WNT10A.
Found in complexes with one another: AGRN, WNT10B.
Found in complexes with one another: AGRN, WNT11.
Found in complexes with one another: AGRN, WNT16.
Found in complexes with one another: AGRN, WNT2.
Found in complexes with one another: AGRN, WNT2B.
Found in complexes with one another: AGRN, WNT3.
Found in complexes with one another: AGRN, WNT3A.
Found in complexes with one another: AGRN, WNT4.
Found in complexes with one another: AGRN, WNT5A.
Found in complexes with one another: AGRN, WNT5B.
Found in complexes with one another: AGRN, WNT6.
Found in complexes with one another: AGRN, WNT7A.
Found in complexes with one another: AGRN, WNT7B.
Found in complexes with one another: AGRN, WNT8A.
Found in complexes with one another: AGRN, WNT8B.
Found in complexes with one another: AGRN, WNT9A.
Found in complexes with one another: AGRN, WNT9B.
Found in complexes with one another: CD44, WNT1.
Found in complexes with one another: CD44, WNT10A.
Found in complexes with one another: CD44, WNT10B.
Found in complexes with one another: CD44, WNT11.
Found in complexes with one another: CD44, WNT16.
Found in complexes with one another: CD44, WNT2.
Found in complexes with one another: CD44, WNT2B.
Found in complexes with one another: CD44, WNT3.
Found in complexes with one another: CD44, WNT3A.
Found in complexes with one another: CD44, WNT4.
Found in complexes with one another: CD44, WNT5A.
Found in complexes with one another: CD44, WNT5B.
Found in complexes with one another: CD44, WNT6.
Found in complexes with one another: CD44, WNT7A.
Found in complexes with one another: CD44, WNT7B.
Found in complexes with one another: CD44, WNT8A.
Found in complexes with one another: CD44, WNT8B.
Found in complexes with one another: CD44, WNT9A.
Found in complexes with one another: CD44, WNT9B.
Found in complexes with one another: FRZB, WNT1.
Found in complexes with one another: FRZB, WNT10A.
Found in complexes with one another: FRZB, WNT10B.
Found in complexes with one another: FRZB, WNT11.
Found in complexes with one another: FRZB, WNT16.
Found in complexes with one another: FRZB, WNT2.
Found in complexes with one another: FRZB, WNT2B.
Found in complexes with one another: FRZB, WNT3.
Found in complexes with one another: FRZB, WNT3A.
Found in complexes with one another: FRZB, WNT4.
Found in complexes with one another: FRZB, WNT5A.
Found in complexes with one another: FRZB, WNT5B.
Found in complexes with one another: FRZB, WNT6.
Found in complexes with one another: FRZB, WNT7A.
Found in complexes with one another: FRZB, WNT7B.
Found in complexes with one another: FRZB, WNT8A.
Found in complexes with one another: FRZB, WNT8B.
Found in complexes with one another: FRZB, WNT9A.
Found in complexes with one another: FRZB, WNT9B.
Found in complexes with one another: GPC1, WNT1.
Found in complexes with one another: GPC1, WNT10A.
Found in complexes with one another: GPC1, WNT10B.
Found in complexes with one another: GPC1, WNT11.
Found in complexes with one another: GPC1, WNT16.
Found in complexes with one another: GPC1, WNT2.
Found in complexes with one another: GPC1, WNT2B.
Found in complexes with one another: GPC1, WNT3.
Found in complexes with one another: GPC1, WNT3A.
Found in complexes with one another: GPC1, WNT4.
Found in complexes with one another: GPC1, WNT5A.
Found in complexes with one another: GPC1, WNT5B.
Found in complexes with one another: GPC1, WNT6.
Found in complexes with one another: GPC1, WNT7A.
Found in complexes with one another: GPC1, WNT7B.
Found in complexes with one another: GPC1, WNT8A.
Found in complexes with one another: GPC1, WNT8B.
Found in complexes with one another: GPC1, WNT9A.
Found in complexes with one another: GPC1, WNT9B.
Found in complexes with one another: GPC4, WNT1.
Found in complexes with one another: GPC4, WNT10A.
Found in complexes with one another: GPC4, WNT10B.
Found in complexes with one another: GPC4, WNT11.
Found in complexes with one another: GPC4, WNT16.
Found in complexes with one another: GPC4, WNT2.
Found in complexes with one another: GPC4, WNT2B.
Found in complexes with one another: GPC4, WNT3.
Found in complexes with one another: GPC4, WNT3A.
Found in complexes with one another: GPC4, WNT4.
Found in complexes with one another: GPC4, WNT5A.
Found in complexes with one another: GPC4, WNT5B.
Found in complexes with one another: GPC4, WNT6.
Found in complexes with one another: GPC4, WNT7A.
Found in complexes with one another: GPC4, WNT7B.
Found in complexes with one another: GPC4, WNT8A.
Found in complexes with one another: GPC4, WNT8B.
Found in complexes with one another: GPC4, WNT9A.
Found in complexes with one another: GPC4, WNT9B.
Found in complexes with one another: HSPG2, WNT1.
Found in complexes with one another: HSPG2, WNT10A.
Found in complexes with one another: HSPG2, WNT10B.
Found in complexes with one another: HSPG2, WNT11.
Found in complexes with one another: HSPG2, WNT16.
Found in complexes with one another: HSPG2, WNT2.
Found in complexes with one another: HSPG2, WNT2B.
Found in complexes with one another: HSPG2, WNT3.
Found in complexes with one another: HSPG2, WNT3A.
Found in complexes with one another: HSPG2, WNT4.
Found in complexes with one another: HSPG2, WNT5A.
Found in complexes with one another: HSPG2, WNT5B.
Found in complexes with one another: HSPG2, WNT6.
Found in complexes with one another: HSPG2, WNT7A.
Found in complexes with one another: HSPG2, WNT7B.
Found in complexes with one another: HSPG2, WNT8A.
Found in complexes with one another: HSPG2, WNT8B.
Found in complexes with one another: HSPG2, WNT9A.
Found in complexes with one another: HSPG2, WNT9B.
Found in complexes with one another: SDC1, WNT1.
Found in complexes with one another: SDC1, WNT10A.
Found in complexes with one another: SDC1, WNT10B.
Found in complexes with one another: SDC1, WNT11.
Found in complexes with one another: SDC1, WNT16.
Found in complexes with one another: SDC1, WNT2.
Found in complexes with one another: SDC1, WNT2B.
Found in complexes with one another: SDC1, WNT3.
Found in complexes with one another: SDC1, WNT3A.
Found in complexes with one another: SDC1, WNT4.
Found in complexes with one another: SDC1, WNT5A.
Found in complexes with one another: SDC1, WNT5B.
Found in complexes with one another: SDC1, WNT6.
Found in complexes with one another: SDC1, WNT7A.
Found in complexes with one another: SDC1, WNT7B.
Found in complexes with one another: SDC1, WNT8A.
Found in complexes with one another: SDC1, WNT8B.
Found in complexes with one another: SDC1, WNT9A.
Found in complexes with one another: SDC1, WNT9B.
Found in complexes with one another: SDC2, WNT1.
Found in complexes with one another: SDC2, WNT10A.
Found in complexes with one another: SDC2, WNT10B.
Found in complexes with one another: SDC2, WNT11.
Found in complexes with one another: SDC2, WNT16.
Found in complexes with one another: SDC2, WNT2.
Found in complexes with one another: SDC2, WNT2B.
Found in complexes with one another: SDC2, WNT3.
Found in complexes with one another: SDC2, WNT3A.
Found in complexes with one another: SDC2, WNT4.
Found in complexes with one another: SDC2, WNT5A.
Found in complexes with one another: SDC2, WNT5B.
Found in complexes with one another: SDC2, WNT6.
Found in complexes with one another: SDC2, WNT7A.
Found in complexes with one another: SDC2, WNT7B.
Found in complexes with one another: SDC2, WNT8A.
Found in complexes with one another: SDC2, WNT8B.
Found in complexes with one another: SDC2, WNT9A.
Found in complexes with one another: SDC2, WNT9B.
Found in complexes with one another: SDC3, WNT1.
Found in complexes with one another: SDC3, WNT10A.
Found in complexes with one another: SDC3, WNT10B.
Found in complexes with one another: SDC3, WNT11.
Found in complexes with one another: SDC3, WNT16.
Found in complexes with one another: SDC3, WNT2.
Found in complexes with one another: SDC3, WNT2B.
Found in complexes with one another: SDC3, WNT3.
Found in complexes with one another: SDC3, WNT3A.
Found in complexes with one another: SDC3, WNT4.
Found in complexes with one another: SDC3, WNT5A.
Found in complexes with one another: SDC3, WNT5B.
Found in complexes with one another: SDC3, WNT6.
Found in complexes with one another: SDC3, WNT7A.
Found in complexes with one another: SDC3, WNT7B.
Found in complexes with one another: SDC3, WNT8A.
Found in complexes with one another: SDC3, WNT8B.
Found in complexes with one another: SDC3, WNT9A.
Found in complexes with one another: SDC3, WNT9B.
Found in complexes with one another: SDC4, WNT1.
Found in complexes with one another: SDC4, WNT10A.
Found in complexes with one another: SDC4, WNT10B.
Found in complexes with one another: SDC4, WNT11.
Found in complexes with one another: SDC4, WNT16.
Found in complexes with one another: SDC4, WNT2.
Found in complexes with one another: SDC4, WNT2B.
Found in complexes with one another: SDC4, WNT3.
Found in complexes with one another: SDC4, WNT3A.
Found in complexes with one another: SDC4, WNT4.
Found in complexes with one another: SDC4, WNT5A.
Found in complexes with one another: SDC4, WNT5B.
Found in complexes with one another: SDC4, WNT6.
Found in complexes with one another: SDC4, WNT7A.
Found in complexes with one another: SDC4, WNT7B.
Found in complexes with one another: SDC4, WNT8A.
Found in complexes with one another: SDC4, WNT8B.
Found in complexes with one another: SDC4, WNT9A.
Found in complexes with one another: SDC4, WNT9B.
Found in complexes with one another: SFRP2, WNT1.
Found in complexes with one another: SFRP2, WNT10A.
Found in complexes with one another: SFRP2, WNT10B.
Found in complexes with one another: SFRP2, WNT11.
Found in complexes with one another: SFRP2, WNT16.
Found in complexes with one another: SFRP2, WNT2.
Found in complexes with one another: SFRP2, WNT2B.
Found in complexes with one another: SFRP2, WNT3.
Found in complexes with one another: SFRP2, WNT3A.
Found in complexes with one another: SFRP2, WNT4.
Found in complexes with one another: SFRP2, WNT5A.
Found in complexes with one another: SFRP2, WNT5B.
Found in complexes with one another: SFRP2, WNT6.
Found in complexes with one another: SFRP2, WNT7A.
Found in complexes with one another: SFRP2, WNT7B.
Found in complexes with one another: SFRP2, WNT8A.
Found in complexes with one another: SFRP2, WNT8B.
Found in complexes with one another: SFRP2, WNT9A.
Found in complexes with one another: SFRP2, WNT9B.
Found in complexes with one another: SFRP4, WNT1.
Found in complexes with one another: SFRP4, WNT10A.
Found in complexes with one another: SFRP4, WNT10B.
Found in complexes with one another: SFRP4, WNT11.
Found in complexes with one another: SFRP4, WNT16.
Found in complexes with one another: SFRP4, WNT2.
Found in complexes with one another: SFRP4, WNT2B.
Found in complexes with one another: SFRP4, WNT3.
Found in complexes with one another: SFRP4, WNT3A.
Found in complexes with one another: SFRP4, WNT4.
Found in complexes with one another: SFRP4, WNT5A.
Found in complexes with one another: SFRP4, WNT5B.
Found in complexes with one another: SFRP4, WNT6.
Found in complexes with one another: SFRP4, WNT7A.
Found in complexes with one another: SFRP4, WNT7B.
Found in complexes with one another: SFRP4, WNT8A.
Found in complexes with one another: SFRP4, WNT8B.
Found in complexes with one another: SFRP4, WNT9A.
Found in complexes with one another: SFRP4, WNT9B.
Found in complexes with one another: WIF1, WNT1.
Found in complexes with one another: WIF1, WNT10A.
Found in complexes with one another: WIF1, WNT10B.
Found in complexes with one another: WIF1, WNT11.
Found in complexes with one another: WIF1, WNT16.
Found in complexes with one another: WIF1, WNT2.
Found in complexes with one another: WIF1, WNT2B.
Found in complexes with one another: WIF1, WNT3.
Found in complexes with one another: WIF1, WNT3A.
Found in complexes with one another: WIF1, WNT4.
Found in complexes with one another: WIF1, WNT5A.
Found in complexes with one another: WIF1, WNT5B.
Found in complexes with one another: WIF1, WNT6.
Found in complexes with one another: WIF1, WNT7A.
Found in complexes with one another: WIF1, WNT7B.
Found in complexes with one another: WIF1, WNT8A.
Found in complexes with one another: WIF1, WNT8B.
Found in complexes with one another: WIF1, WNT9A.
Found in complexes with one another: WIF1, WNT9B.
Found in complexes with one another: DKK1, KREMEN1, LRP5 [PMID 27524201].
Found in complexes with one another: DKK2, KREMEN1, LRP6 [PMID 27524201].
Found in complexes with one another: DKK3, KREMEN1, LRP5.
Found in complexes with one another: DKK4, KREMEN1, LRP5.
Found in complexes with one another: DKK1, KREMEN2, LRP5.
Found in complexes with one another: DKK2, KREMEN2, LRP6.
Found in complexes with one another: DKK3, KREMEN2, LRP6.
Found in complexes with one another: DKK4, KREMEN2, LRP6.
Found in complexes with one another: DKK2, LRP5.
Found in complexes with one another: DKK1, LRP6 [PMID 27524201].
Found in complexes with one another: CBY1, CTNNB1.
Found in complexes with one another: CTNNB1, CTNNBIP1 [PMID 21885566].

Genes (48): AGRN, CBY1, CD44, CTNNB1, CTNNBIP1, DKK1, DKK2, DKK3, DKK4, FRZB, GPC1, GPC4, HSPG2, KREMEN1, KREMEN2, LEF1, LRP5, LRP6, NLK, SDC1, SDC2, SDC3, SDC4, SFRP2, SFRP4, TCF7, TCF7L1, TCF7L2, WIF1, WNT1, WNT10A, WNT10B, WNT11, WNT16, WNT2, WNT2B, WNT3, WNT3A, WNT4, WNT5A, WNT5B, WNT6, WNT7A, WNT7B, WNT8A, WNT8B, WNT9A, WNT9B

Pathway: Mammalian Wnt signaling pathway ( Mammalian Wnt signaling pathway Diagram )